Peptidoglycan biosynthesis in Granulibacter bethesdensis (strain ATCC BAA-1260 / CGDNIH1)

Class: Cell wall biogenesis

Member: D-alanine--D-alanine ligase, gene ddl (GbCGDNIH1_0426), UniProt Q0BV28, EC 6.3.2.4
  2 D-alanine + ATP = D-alanyl-D-alanine + ADP + phosphate + H(+) [RHEA:11224]
  Cofactors: Mg(2+), Mn(2+)
  Location: Cytoplasm
  Function: Cell wall formation.
  Evidence for the pathway: by sequence model
Member: Phospho-N-acetylmuramoyl-pentapeptide-transferase, gene mraY (GbCGDNIH1_0432), UniProt Q0BV22, EC 2.7.8.13
  UDP-N-acetyl-alpha-D-muramoyl-L-alanyl-gamma-D-glutamyl-meso-2,6-diaminopimeloyl-D-alanyl-D-alanine + di-trans,octa-cis-undecaprenyl phosphate = di-trans,octa-cis-undecaprenyl diphospho-N-acetyl-alpha-D-muramoyl-L-alanyl-D-glutamyl-meso-2,6-diaminopimeloyl-D-alanyl-D-alanine + UMP [RHEA:28386]
  Cofactors: Mg(2+)
  Location: Cell inner membrane; Multi-pass membrane protein
  Function: Catalyzes the initial step of the lipid cycle reactions in the biosynthesis of the cell wall peptidoglycan: transfers peptidoglycan precursor phospho-MurNAc-pentapeptide from UDP-MurNAc-pentapeptide onto the lipid carrier undecaprenyl phosphate, yielding undecaprenyl-pyrophosphoryl-MurNAc-pentapeptide, known as lipid I.
  Evidence for the pathway: by sequence model
Member: UDP-N-acetylglucosamine 1-carboxyvinyltransferase, gene murA (GbCGDNIH1_1036), UniProt Q0BTB8, EC 2.5.1.7
  phosphoenolpyruvate + UDP-N-acetyl-alpha-D-glucosamine = UDP-N-acetyl-3-O-(1-carboxyvinyl)-alpha-D-glucosamine + phosphate [RHEA:18681]
  Location: Cytoplasm
  Function: Cell wall formation. Adds enolpyruvyl to UDP-N-acetylglucosamine.
  Evidence for the pathway: by sequence model
Member: UDP-N-acetylenolpyruvoylglucosamine reductase, gene murB (GbCGDNIH1_0427), UniProt Q0BV27, EC 1.3.1.98
  UDP-N-acetyl-alpha-D-muramate + NADP(+) = UDP-N-acetyl-3-O-(1-carboxyvinyl)-alpha-D-glucosamine + NADPH + H(+) [RHEA:12248]
  Cofactors: FAD
  Location: Cytoplasm
  Function: Cell wall formation.
  Evidence for the pathway: by sequence model
Member: UDP-N-acetylmuramate--L-alanine ligase, gene murC (GbCGDNIH1_0428), UniProt Q0BV26, EC 6.3.2.8
  UDP-N-acetyl-alpha-D-muramate + L-alanine + ATP = UDP-N-acetyl-alpha-D-muramoyl-L-alanine + ADP + phosphate + H(+) [RHEA:23372]
  Location: Cytoplasm
  Evidence for the pathway: by sequence model
Member: UDP-N-acetylglucosamine--N-acetylmuramyl-(pentapeptide) pyrophosphoryl-undecaprenol N-acetylglucosamine transferase, gene murG (GbCGDNIH1_0429), UniProt Q0BV25, EC 2.4.1.227
  di-trans,octa-cis-undecaprenyl diphospho-N-acetyl-alpha-D-muramoyl-L-alanyl-D-glutamyl-meso-2,6-diaminopimeloyl-D-alanyl-D-alanine + UDP-N-acetyl-alpha-D-glucosamine = di-trans,octa-cis-undecaprenyl diphospho-[N-acetyl-alpha-D-glucosaminyl-(1->4)]-N-acetyl-alpha-D-muramoyl-L-alanyl-D-glutamyl-meso-2,6-diaminopimeloyl-D-alanyl-D-alanine + UDP + H(+) [RHEA:31227]
  Location: Cell inner membrane; Peripheral membrane protein; Cytoplasmic side
  Evidence for the pathway: by sequence model
Member: Glutamate racemase, gene murI (GbCGDNIH1_0872), UniProt Q0BTT2, EC 5.1.1.3
  L-glutamate = D-glutamate [RHEA:12813]
  Function: Provides the (R)-glutamate required for cell wall biosynthesis.
  Evidence for the pathway: by sequence model
